EC 5.4.99.56: tirucalladienol synthase (BRENDA)
Reaction: (3S)-2,3-epoxy-2,3-dihydrosqualene = tirucalla-7,24-dien-3beta-ol
Class: Isomerases > Intramolecular transferases > Transferring other groups
Synonyms: At5g36150, LUP5, PEN3, tirucalla-7,24-dien-3beta-ol synthase

Protein:
- Arabidopsis thaliana [Morlacchi 2009]

Substrates and products:
- (3S)-oxidosqualene -> tirucalla-7,24-dien-3beta-ol (product: the enzyme LUP5 makes a 2:2:1 product ratio of tirucalla-7,24-dien-3beta-ol, isotirucallol, and (1S,4S,8beta,9beta,13alpha,14beta,17alpha,20S)-9,10,14-trimethyl-4,9-cyclo-9,10-secocholesta-5,24-dien-1-ol, with minor products including butyrospermol, tirucallol, and 13betaH-malabarica-14(27),17,21-trien-3beta-ol); Arabidopsis thaliana [Morlacchi 2009]
- (3S)-oxidosqualene -> tirucalla-7,24-dien-3beta-ol (product: the enzyme PEN3 produces 85% tirucalla-7,24-dien-3beta-ol and several minor products (6% butyrospermol, 6% tirucallol, 1.5% isotirucallol, 1% 13betaH-malabarica-14(27),17,21-trien-3beta-ol, and 0.5% dammara-20,24-dien-3beta-ol)); Arabidopsis thaliana [Morlacchi 2009]
- (3S)-oxidosqualene -> tirucalla-7,24-dien-3beta-ol + isotirucallol + (1S,4S,8beta,9beta,13alpha,14beta,17alpha,20S)-9,10,14-trimethyl-4,9-cyclo-9,10-secocholesta-5,24-dien-1-ol (product: the enzyme LUP5 makes a 2:2:1 product ratio of tirucalla-7,24-dien-3beta-ol, isotirucallol, and (1S,4S,8beta,9beta,13alpha,14beta,17alpha,20S)-9,10,14-trimethyl-4,9-cyclo-9,10-secocholesta-5,24-dien-1-ol, with minor products including butyrospermol, tirucallol, and 13betaH-malabarica-14(27),17,21-trien-3beta-ol); Arabidopsis thaliana [Morlacchi 2009]

Names used:
- At5g36150; Arabidopsis thaliana [Morlacchi 2009]
- LUP5; Arabidopsis thaliana [Morlacchi 2009]
- PEN3; Arabidopsis thaliana [Morlacchi 2009]
- tirucalla-7,24-dien-3beta-ol synthase; Arabidopsis thaliana [Morlacchi 2009]

References:
[Morlacchi 2009] Morlacchi, P.; Wilson, W.K.; Xiong, Q.; Bhaduri, A.; Sttivend, D.; Kolesnikova, M.D.; Matsuda, S.P. Product profile of PEN3: the last unexamined oxidosqualene cyclase in Arabidopsis thaliana (2009), Org. Lett., 11, 2627-2630.